Naaa, N-acylethanolamine acid amidase (Mus musculus)

Lipid-related gene in the LIPID MAPS Proteome Database (LMP006218). Gene ID 67111. UniProt Q9D7V9.

Synonyms: 2210023K21Rik; 3830414F09Rik; Asahl
Map Location: 5 5 E3
GO function: hydrolase activity (IEA)
GO process: lipid metabolic process (IEA)
GO component: lysosome (IEA)
Domains: Acid ceramidase, N-terminal; Acid_ceramidase-like; Choloylglycine hydrolase/NAAA C-terminal